Organism: Homo sapiens

Complexes listed under this subunit:
1. TAS1R3, [this subunit] [PDB; PDB:9nov, PDB:9now, PDB:9nos, PDB:9nou, PDB:9nor, PDB:9not]

Subunit: TAS1R2